Iron-sulfur cluster biosynthesis in Salmonella typhimurium (strain LT2 / SGSC1412 / ATCC 700720)

Class: Cofactor biosynthesis

Member: Cysteine desulfurase IscS, gene iscS (STM2543), UniProt Q8ZN40, EC 2.8.1.7
  (sulfur carrier)-H + L-cysteine = (sulfur carrier)-SH + L-alanine [RHEA:43892]
  Cofactors: pyridoxal 5'-phosphate
  Location: Cytoplasm
  Evidence for the pathway: by sequence model
Member: Cysteine desulfuration protein SufE, gene sufE (STM1374), UniProt Q8ZPQ1
  Location: Cytoplasm
  Function: Participates in cysteine desulfuration mediated by SufS. Cysteine desulfuration mobilizes sulfur from L-cysteine to yield L-alanine and constitutes an essential step in sulfur metabolism for biosynthesis of a variety of sulfur-containing biomolecules. Functions as a sulfur acceptor for SufS, by mediating the direct transfer of the sulfur atom from the S-sulfanylcysteine of SufS, an intermediate product of cysteine desulfuration process.
  Evidence for the pathway: by sequence model
Member: Cysteine desulfurase, gene sufS (STM1373), UniProt Q7CQN5, EC 2.8.1.7, 4.4.1.16
  (sulfur carrier)-H + L-cysteine = (sulfur carrier)-SH + L-alanine [RHEA:43892]
  L-selenocysteine + AH2 = hydrogenselenide + L-alanine + A + H(+) [RHEA:11632]
  Cofactors: pyridoxal 5'-phosphate
  Location: Cytoplasm
  Evidence for the pathway: by sequence model
